Curated chemical-gene interactions, Comparative Toxicogenomics Database
Organism: Rattus norvegicus

The compound results in increased expression of mRNA:
- Adcy9, Atm, Bcl10, Casp1, Casp4, Casp6, Cntf, Htr5b, Irak4, Irf7, Map4k4, Ngf, Oas1b, Pik3c2b, Pik3cg, Plch2, Rhog, S1pr5, Tgfb1, Tlr3, Tlr7, Tlr8, Tnfrsf11a, Tnfrsf1a, Tradd (PMID 30022042)

The compound results in decreased expression of mRNA:
- Adcy4, Bmp4, Card10, Csf2, Htr1a, Htr2a, Htr2c, Htr3a, Htr3b, Kl, Oas3, Plcb2, Prkacb, Ptx3, Tgfb2, Ube2n (PMID 30022042)

Interactions in context:
- [[Uranium results in decreased activity of NOS2 protein] co-treated with [Uranium results in increased activity of NOS3 protein]] results in decreased abundance of the compound (PMID 17566059)
- the compound results in decreased activity of [SCNN1A protein binds to SCNN1B protein binds to SCNN1G protein] (PMID 16027156)

Effects on cell and tissue processes:
- [Carrageenan results in increased cellular nitrogen compound biosynthetic process] which results in increased abundance of the compound, in Pleura, Macrophages (PMID 9890637)
- the compound results in increased locomotory exploration behavior, in Brain (PMID 30022042)
- [Asbestos, Crocidolite affects nitric oxide metabolic process] which results in increased abundance of the compound, in Pulmonary Alveoli, Macrophages, Cells, Cultured (PMID 9586808)
- [Asbestos, Serpentine affects nitric oxide metabolic process] which results in increased abundance of the compound, in Pulmonary Alveoli, Macrophages, Cells, Cultured (PMID 9586808)
- [Bleomycin affects nitric oxide metabolic process] which results in increased abundance of the compound, in Pulmonary Alveoli, Macrophages, Cells, Cultured (PMID 9586808)
- [Carrageenan affects nitric oxide metabolic process] which results in increased secretion of the compound, in Tissues, Cells, Cultured (PMID 18429935)
- [Chlorpyrifos affects nitric oxide metabolic process] which results in increased abundance of the compound, in Brain Stem (PMID 38042398)
- omega-N-Methylarginine inhibits the reaction [[Asbestos, Crocidolite affects nitric oxide metabolic process] which results in increased abundance of the compound], in Pulmonary Alveoli, Macrophages, Cells, Cultured (PMID 9586808)
- omega-N-Methylarginine inhibits the reaction [[Bleomycin affects nitric oxide metabolic process] which results in increased abundance of the compound], in Pulmonary Alveoli, Macrophages, Cells, Cultured (PMID 9586808)
- [Nitrites affects reactive nitrogen species metabolic process] which results in increased abundance of the compound, in Stomach (PMID 34543659)
- [Nitrites affects reactive nitrogen species metabolic process] which results in increased abundance of the compound, in Plasma (PMID 34543659)
- [Nitrites affects reactive nitrogen species metabolic process] which results in increased abundance of the compound, in Heart (PMID 34543659)
- [Nitrites affects reactive nitrogen species metabolic process] which results in increased abundance of the compound, in Liver (PMID 34543659)
- tempol inhibits the reaction [[Nitrites affects reactive nitrogen species metabolic process] which results in increased abundance of the compound], in Liver (PMID 34543659)
- tempol promotes the reaction [[Nitrites affects reactive nitrogen species metabolic process] which results in increased abundance of the compound], in Stomach (PMID 34543659)
- tempol promotes the reaction [[Nitrites affects reactive nitrogen species metabolic process] which results in increased abundance of the compound], in Plasma (PMID 34543659)

Compound: Nitrates (MeSH D009566)
